# SEC14-like protein 2 (gene SEC14L2, UniProt P58875, BMDBP02253)

Organism: Bos taurus
Type: enzyme
General function: Involved in lipid binding
Specific function: Carrier protein. Binds to some hydrophobic molecules and promotes their transfer between the different cellular sites. Binds with high affinity to alpha-tocopherol. Also binds with a weaker affinity to other tocopherols and to tocotrienols. May have a transcriptional activatory activity via its association with alpha-tocopherol. Probably recognizes and binds some squalene structure, suggesting that it may regulate cholesterol biosynthesis by increasing the transfer of squalene to a metabolic active pool in the cell (By similarity).

## Associated metabolites
Gamma-Tocopherol